S-methyl-5'-thioadenosine degradation I

Source: MetaCyc pathway diagram

Processes:
1. H2O + S-methyl-5'-thioadenosine => MTR + adenine
   catalysed by: MtnN; MTA nucleosidase (inhibited by adenosine 5'-carboxamide, adenine, 3-deazaadenine, EHNA, decoyinine, (S)-9-(2,3-dihydroxypropyl)-adenine, sinefungin); Pfs; MqnB (inhibited by formycin A, tris); Mtn (inhibited by SAH, 5'-n-propylthioadenosine, 5'-(p-nitrophenyl)thioadenosine)
2. MTR + ATP => H+ + 5-MTR-1-P + ADP
   catalysed by: MtnK; MTR kinase; MTR kinase (inhibited by SAH, 4-(methylsulfanyl)-2-oxobutanoate, p-hydroxymercuribenzoate, adenine, ADP)

Identifier: PWY-6754
